Drug: Sulfamonomethoxine hydrate (JP18)
KEGG drug D05023
Also called: Daimeton (TN)

Properties
* Formula: C11H12N4O3S. H2O
* Exact mass: 298.0736
* Mol weight: 298.32

Efficacy
* Antibacterial, Folic acid biosynthesis inhibitor

Targets
* dihydropteroate synthase

Pathways of the targets
* Folate biosynthesis (ko00790)

Class
* Antibacterial
* DG01787  Sulfonamide antibacterial
* DG01786  Long-acting sulfonamide

Classification
* Drug groups > Antibacterial > DG01787  Sulfonamide antibacterial > DG01786  Long-acting sulfonamide > DG01204  Sulfamonomethoxine
* Antimicrobials > Antibacterials > Folic acid biosynthesis inhibitor > Long-acting sulfonamide
* Drugs listed in the Japanese Pharmacopoeia > Chemicals

Comment
* Sulfonamide
* Chemical structure group: DG01204

Cross-references
* PubChem: 47206750
* LigandBox: D05023
